A KEGG ortholog group

Pathways:
Cytokine-cytokine receptor interaction (map04060)
IL-17 signaling pathway (map04657)

Functional classification:
KEGG Orthology (KO) > Brite Hierarchies > Protein families: signaling and cellular processes > Cytokines and neuropeptides
Cytokines and neuropeptides > Cytokines > Interleukins

This ortholog is interleukin 17E.
KEGG ortholog K05493
Symbol: IL17E, IL25

Genes in model organisms:
Homo sapiens (human): IL25
Mus musculus (house mouse): Il25
Rattus norvegicus (rat): Il25

Cross-references:
GO: 0030380

References:
Lee J et al. IL-17E, a novel proinflammatory ligand for the IL-17 receptor homolog IL-17Rh1. J Biol Chem 276:1660-4 (2001) PMID:11058597
